ZNF419 (Homo sapiens): relations recorded in Comparative Toxicogenomics Database
This database curates links between chemicals and genes. Its gene-to-gene pairs are inferred by rule, often only because both genes are linked to the same chemical, so the cited papers may not show a direct effect.

ZNF419 is affected by (+)-catechin [PMID 24763279]; Arsenic [PMID 25304211]; CGP 52608 [PMID 28238834]; N(alpha)-methyl-L-tryptophan [PMID 31054353]; Resveratrol [PMID 23557933]; benzo[a]pyrene [PMID 27901495]; copper(II) sulfate [PMID 19549813]; ethyl methanesulfonate [PMID 23649840]; formaldehyde [PMID 23649840]; methyl methanesulfonate [PMID 23649840]; ozone [PMID 35430440]; propanal [PMID 26079696]; sodium arsenite [PMID 34032870]; sunitinib [PMID 31533062]; temozolomide [PMID 31758290]; valproic acid [PMID 23179753].
ZNF419 is in a complex with RORA.